L-fucose degradation in Escherichia coli (strain SMS-3-5 / SECEC)

Class: Carbohydrate degradation

Sub-pathway: L-lactaldehyde and glycerone phosphate from L-fucose
Step 1 of 3: L-fucose isomerase, gene fucI (EcSMS35_2943), UniProt B1LQZ6, EC 5.3.1.25
  L-fucose = L-fuculose [RHEA:17233]
  Cofactors: Mn(2+)
  Location: Cytoplasm
  Function: Converts the aldose L-fucose into the corresponding ketose L-fuculose.
  Evidence for the pathway: by sequence model
